Pathway figure: Metabolic distinctions of M1 and M2 macrophages
Paper: Metabolic Regulation of Macrophage Polarization in Cancer. Kamiya Mehla, et al. Trends Cancer. ;5(12):822-834. PMC7187927, F2

Caption: M1-polarized macrophages primarily depend on glucose and the flux of glucose into lactate, reactive oxygen species (ROS) production, and nitric oxide (NO) generation for tumor killing. M2-polarized macrophages primarily depend on beta-oxidation of fatty acids and TCA cycle, while inducing production of polyamines and L-proline to support tumor growth. PPP: Pentose phosphate pathway; NADPH: Nicotinamide adenine dinucleotide phosphate- reduced form; NADPH ox: NADPH oxidase; iNOS: Inducible nitric oxide synthase; TCA cycle: Tricarboxylic acid cycle: O2: oxygen.
